# C1c-C1d:*-C6a:C1a+C5a+O1a-C1a+C5a+O1a
KEGG reaction class RC00812 (atom-type changes at the reaction centre, the different atoms and the matched atoms)

Substrate-product pairs
(R)-Acetoin / (S)-2-Acetolactate

Reactions
(S)-2-Acetolactate <=> (R)-Acetoin + CO2 (R02948)

Pathways
Butanoate metabolism (rn00650)
C5-Branched dibasic acid metabolism (rn00660)
Biosynthesis of secondary metabolites (rn01110)
2-Oxocarboxylic acid metabolism (rn01210)

Orthologs
acetolactate decarboxylase [EC:4.1.1.5] (K01575)
